Pathway figure: Signaling pathway based on the literatures we reviewed
Paper: The Expression, Functions, Interactions and Prognostic Values of PTPRZ1: A Review and Bioinformatic Analysis. Zhenkun Xia, et al. J Cancer. 2019;10(7):1663-1674. PMC6548002, F5
Possible Homo sapiens genes, matched automatically to the figure's text: IL34, PTN, ERBB4, GIT1, ZEB1, NRCAM, PTPRZ1, CTNNB1, DNER, PTEN, SRC, CCND1, MYC
Possible Mus musculus genes, matched automatically to the figure's text: Il34, Ptn, Erbb4, Git1, Magi3, Zeb1, Nrcam, Ptprz1, Ctnnb1, Dner, Pten, Src, Ccnd1, Myc
